Type: protein
Organism: Homo sapiens

Targets:
1. [this protein] up-regulates Cell_cycle_block (phenotype) (indirect). PMID 10801445
2. [this protein] down-regulates Cell_cycle_progress (phenotype) (indirect). PMID 10801445
3. [this protein] up-regulates the activity of RAD50 by binding. PMID 16600870
4. [this protein] down-regulates the quantity of MYOD1 by transcriptional regulation (indirect). PMID 10801445

Regulator: RBL2
Identifier: Q08999
Protein name: Retinoblastoma-like protein 2